beta-Alanine metabolism in Nitrosomonas europaea
Subsystem of Canto-Encalada2022-FBA of simultaneous degradation of ammonia and pollutants (BioModels BIOMD0000001061), a genome-scale metabolic model of Nitrosomonas europaea. It holds 2 reactions and 1 gene.
The model assigns no subsystems; reactions are grouped by the KEGG pathway of their KEGG reaction, so a group may be only a fragment of its pathway.

1. Aspartate 1-decarboxylase (ASP1DC), EC 4.1.1.11, 4.1.1.15
   L-Aspartate + H+ => Beta-Alanine + CO2  (cytosol)
   Rhea 19497, 19498; KEGG R00489; MetaNetX MNXR96077

2. Pantothenate synthase (PANTS), EC 6.3.2.1
   Beta-Alanine + ATP + (R)-Pantoate => AMP + H+ + (R)-Pantothenate + Diphosphate  (cytosol)
   Genes: ALW85_RS00415
   Rhea 10912, 10913; KEGG R02473; MetaNetX MNXR102345